MNXR112103: 2-dehydro-3-deoxy-D-galactonate D-glyceraldehyde-lyase (pyruvate-forming)

Reaction: 2-dehydro-3-deoxy-D-galactonate = pyruvate + D-glyceraldehyde
Mass and charge balanced.
Compounds:
- 2-dehydro-3-deoxy-D-galactonate (MNXM1368524; chebi:57989), C6H9O6, charge -1, SMILES O=C([O-])C(=O)C[C@@H](O)[C@H](O)CO
- pyruvate (MNXM23; chebi:15361), C3H3O3, charge -1, SMILES CC(=O)C(=O)[O-]
- D-glyceraldehyde (MNXM435; chebi:17378), C3H6O3, charge 0, SMILES O=C[C@H](O)CO
EC numbers: 4.1.2.51 (2-dehydro-3-deoxy-D-gluconate aldolase); 4.1.2.55 (2-dehydro-3-deoxy-phosphogluconate/2-dehydro-3-deoxy-6-phosphogalactonate aldolase)

The same reaction in each source database:
- KEGG R10616 (2-dehydro-3-deoxy-D-galactonate D-glyceraldehyde-lyase (pyruvate-forming)): 2-Dehydro-3-deoxy-D-galactonate <=> Pyruvate + D-Glyceraldehyde
- MetaCyc RXN-23811: 2-dehydro-3-deoxy-D-galactonate <=> D-glyceraldehyde + pyruvate
- Rhea 46116: 2-dehydro-3-deoxy-D-galactonate = D-glyceraldehyde + pyruvate
- SABIO-RK 7074: 2-Keto-3-deoxy-D-galactonate = Pyruvate + D-Glyceraldehyde
- ModelSEED rxn40366 (2-dehydro-3-deoxy-D-galactonate D-glyceraldehyde-lyase (pyruvate-forming)): 2-Dehydro-3-deoxy-D-galactonate = Pyruvate + D-Glyceraldehyde
